mannose PTS permease

Organism: Escherichia coli K-12

Transport
α-D-mannose [Periplasmic Space] + HPr - phosphorylated [Cytosol] => α-D-Mannose 6-phosphate [Cytosol] + HPr [Cytosol]; enzyme in Inner Membrane
β-D-fructofuranose [Periplasmic Space] + HPr - phosphorylated [Cytosol] => β-D-fructofuranose 6-phosphate [Cytosol] + HPr [Cytosol]; enzyme in Inner Membrane
D-Fructose [Periplasmic Space] + HPr - phosphorylated [Cytosol] => HPr [Cytosol] + Fructose 6-phosphate [Cytosol]; enzyme in Inner Membrane
2-Deoxyglucose [Periplasmic Space] + HPr - phosphorylated [Cytosol] => 2-Deoxy-D-glucose 6-phosphate [Cytosol] + HPr [Cytosol]; enzyme in Inner Membrane
Sorbitol-6-phosphate [Periplasmic Space] + HPr - phosphorylated [Cytosol] => Sorbitol-6-phosphate [Cytosol] + HPr [Cytosol]; enzyme in Inner Membrane

Reactions it takes part in
fused mannose-specific PTS enzymes: IIA component/IIB component => mannose PTS permease
mannose-specific enzyme IIC component of PTS => mannose PTS permease
mannose-specific enzyme IID component of PTS => mannose PTS permease

Subunits
Mannose permease IID component (manZ, UniProt P69805), 2 copies. Involved in phosphoenolpyruvate-dependent sugar phosphotransferase system. The phosphoenolpyruvate-dependent sugar phosphotransferase system (PTS), a major carbohydrate active -transport system, catalyzes the phosphorylation of incoming sugar substrates concomitant with their translocation across the cell membrane. This system is involved in mannose transport.
Mannose permease IIC component (manY, UniProt P69801). Involved in phosphoenolpyruvate-dependent sugar phosphotransferase system. The phosphoenolpyruvate-dependent sugar phosphotransferase system (PTS), a major carbohydrate active -transport system, catalyzes the phosphorylation of incoming sugar substrates concomitant with their translocation across the cell membrane. This system is involved in mannose transport.
PTS system mannose-specific EIIAB component (manX, UniProt P69797), 2 copies, EC 2.7.1.-; 2.7.1.69. Involved in phosphoenolpyruvate-dependent sugar phosphotransferase system. The phosphoenolpyruvate-dependent sugar phosphotransferase system (sugar PTS), a major carbohydrate active -transport system, catalyzes the phosphorylation of incoming sugar substrates concomitantly with their translocation across the cell membrane. This system is involved in mannose transport.